Pathway: UMP biosynthesis via salvage pathway
Organism: Streptococcus agalactiae serotype Ia (strain ATCC 27591 / A909 / CDC SS700)

Class: Pyrimidine metabolism

Sub-pathway: UMP from uracil
Step 1 of 1: Uracil phosphoribosyltransferase, gene upp (SAK_1601), UniProt Q3JZU9, EC 2.4.2.9
  UMP + diphosphate = 5-phospho-alpha-D-ribose 1-diphosphate + uracil [RHEA:13017]
  Cofactors: Mg(2+)
  Regulation: Allosterically activated by GTP.
  Function: Catalyzes the conversion of uracil and 5-phospho-alpha-D-ribose 1-diphosphate (PRPP) to UMP and diphosphate.
  Evidence for the pathway: by sequence model

Sub-pathway: UMP from uridine
Step 1 of 1: Uridine kinase, gene udk (SAK_0950), UniProt Q3K1N1, EC 2.7.1.48
  uridine + ATP = UMP + ADP + H(+) [RHEA:16825]
  cytidine + ATP = CMP + ADP + H(+) [RHEA:24674]
  Location: Cytoplasm
  Evidence for the pathway: by sequence model
